Regulated operon: ypkP
Organism: Bacillus subtilis 168
Source: DBTBS 4.1

Genes
Genes Synonyms Direction Genome position Function COG ID
ypkP
- 2295982..2296602

 

Operon evidence: Genome analysis; downstream genes are on the opposite strand
Reference: Genbank L77246

Promoters

No Data

Terminator

Terminator sequence Absolute position Position from stop codon Free energy [kcal/mol] Downstream of
AAAAAGCGCAGTCGTGAAGACTGCGCTTTTCTGTTACTGTT
     >>>>>>>>     <<<<<<<<
2295957..2295977
5..25
-17.5
ypkP
